Ins and Outs of RAS Effector Complexes
PMC7915224

Candidate Homo sapiens genes, from OCR of the figure and alias matching: RALGDS, MTOR, MYC, ATM, ATR, FAS, GSK3B, CDK2, CDK6, CDK4, FADD, E2F4, E2F3, E2F7, E2F5, E2F1, E2F2, E2F6, UNK, ERC1, RHO
